Gut Microbiota, Macrophages and Diet: An Intriguing New Triangle in Intestinal Fibrosis
Gut Microbiota, Macrophages and Diet: An Intriguing New Triangle in Intestinal Fibrosis. Asma Amamou, et al. Microorganisms. 2022 Mar;10(3):490. PMC8952309, F2

Interplay between diet, gut microbiota, and macrophages during intestinal fibrosis. The gut microbiota regulates intestinal macrophage phenotypes and functions by releasing specific metabolites derived from the metabolism of dietary components. Dietary fibre (green pathway) is metabolised by gut microbiota, leading to short chain fatty acid (SCFA) production, which in turn promotes M2b and M2d macrophage polarisation, which is characterised by an increase of lipid oxidation, providing sustained energy for macrophage anti-fibrotic functions. Dietary components can exert detrimental effects, activating pro-inflammatory and pro-fibrotic processes. The western diet (red pathway), characterised by high fat, high sugar and high salt contents, alters gut microbiota composition (dysbiosis), impairs the gut barrier and leads to n-3 polyunsaturated fatty acid (n-3 PUFA), saturated fatty acid (SFA), and lipopolysaccharide (LPS) production. In turn, macrophages undergo a metabolic reprogramming towards glycolysis and assume an M1, M2a, or M2c phenotype, leading to myofibroblast activation, producing ECM through TGF-β1 secretion.
